# ITGA8-ITGB1 complex

Organism: Homo sapiens

## Subunits
Integrin alpha-8 (ITGA8, UniProt P53708). Integrin alpha-8/beta-1 functions in the genesis of kidney and probably of other organs by regulating the recruitment of mesenchymal cells into epithelial structures. It recognizes the sequence R-G-D in a wide array of ligands including TNC, FN1, SPP1 TGFB1, TGFB3 and VTN. NPNT is probably its functional ligand in kidney genesis. Neuronal receptor for TNC it mediates cell-cell interactions and regulates neurite outgrowth of sensory and motor neurons.
Integrin beta-1 (ITGB1, UniProt P05556)